CETP (Homo sapiens): relations recorded in Comparative Toxicogenomics Database
Pathway Commons computed the links between genes from records about chemicals. Many just mean that two genes share a chemical or a treatment in the cited papers.

CETP catalyses a step that precedes the step catalysed by ABCA1 [PMID 20372816]; ABCG1 [PMID 20372816]; AGT [PMID 16003179, 17931083, 25914138]; APOA1 [PMID 12531903, 20056921]; CES1 [PMID 8049197, 11015575, 12773168]; CYP11A1 [PMID 10888668, 11226075, 16054388, 16199348, 19900470]; CYP27A1 [PMID 8078928, 8443234, 8496670, 9215552, 9660774, 11408283 and 8 more]; CYP3A4; CYP46A1 [PMID 14640697, 19286353]; CYP7A1 [PMID 1175606, 7925343, 11013305, 12700418, 15696852]; FGFR4 [PMID 15750181]; LCAT [PMID 4847537]; LPL [PMID 15910848, 17931083, 25914138]; NPC1 [PMID 16174794]; PPARD [PMID 17931083, 25914138, 29289645]; SCARB1 [PMID 16030523, 17533223, 17931083, 21291703, 25914138]; TMEM97 [PMID 18070364].
CETP changes the state of APOA1 [PMID 16030523, 17931083, 25914138]; BID [PMID 16030523, 17931083, 20972769, 25914138]; CASP3 [PMID 28275691, 35385781]; CLEC4E [PMID 26296894]; GHRL [PMID 15998659, 17931083, 25914138]; NR1I3 [PMID 16051528]; PPARA [PMID 11779144]; PPY [PMID 15998659, 17931083, 25914138]; PTK2 [PMID 35385781]; PYY [PMID 15998659, 17931083, 25914138]; RXRA [PMID 11779144]; SREBF1 [PMID 27324795]; SREBF2 [PMID 27324795]; VDR [PMID 16051528].
CETP controls consumption of desmosterol.
CETP controls production of cholesterol; triglyceride [PMID 17931083, 25914138].
CETP has its expression controlled by APOA1; NR1H2 [PMID 10683381, 12798933, 16024916, 20494359, 25914138, 26984517]; NR1H3 [PMID 10683381, 12798933, 16024916, 20494359, 25914138, 26984517]; RXRA [PMID 10683381, 12798933, 16024916, 20494359, 26984517].
CETP has its state changed by APOA1.
CETP is affected by 22-Hydroxycholesterol [PMID 16142410]; 9-cis-retinoic acid [PMID 16142410]; Arsenic Trioxide [PMID 27622732]; GW 3965 [PMID 19426978]; N-[2-(4-bromocinnamylamino)ethyl]isoquinoline-5-sulfonamide [PMID 22056562]; N-tosyl-L-phenylalanyl chloromethyl ketone [PMID 22056562]; Vincristine [PMID 23649840]; aflatoxin B1 [PMID 27153756, 30157460]; all-trans-retinoic acid [PMID 25914138]; aristolochic acid A [PMID 33212167]; benzo[a]pyrene [PMID 27901495]; bezafibrate [PMID 12754275]; etoposide [PMID 25914138]; formaldehyde [PMID 23649840]; methyl methanesulfonate [PMID 23649840, 26011545]; nevirapine [PMID 19667106]; polyphenol [PMID 16046716]; simvastatin [PMID 10519734]; teniposide [PMID 25914138]; torcetrapib [PMID 18414186, 19164467, 20026784, 20645987, 21920972, 23083790 and 1 more]; valproic acid [PMID 29154799, 29501571].